Notch signaling pathway

Organism: multiple species (generic pathway)
Source: PANTHER Pathway P00045

Notch is a transmembrane receptor that mediates local cell-cell communication and coordinates a signaling cascade. It plays a key role in modulating cell fate decisions throughout the development of invertebrate and vertebrate species. A number of human diseases have been associated with mistakes of Notch function.
Medline=11112321
Medline=12366684
Medline=12651094
Medline=12676578
Medline=14973298
PMID: 11112321
PMID: 12366684
PMID: 12651094
PMID: 12676578
PMID: 14973298

Steps (the source gives no order; links and order are inferred where one step's product is used by another):

(1) State transition
Notch [cytosol] + fucose -> Notch [cytosol]
Catalyst: Neurotic
Where:
  Notch: family of Homo sapiens NOTCH2, NOTCH4, NOTCH1, NOTCH3; Bos taurus NOTCH2, NOTCH3; Caenorhabditis elegans lin-12, glp-1; Canis lupus familiaris NOTCH2, NOTCH1; Macaca mulatta NOTCH2, NOTCH1, NOTCH3; Mus musculus Notch4, Notch3, Notch2; Pan troglodytes NOTCH1, NOTCH4, NOTCH3; Rattus norvegicus Notch3, Notch2, Notch1
  Neurotic: family of Homo sapiens FUT8, POFUT1; Bos taurus FUT8; Canis lupus familiaris FUT8; Macaca mulatta POFUT1, FUT8; Monodelphis domestica FUT8; Mus musculus Fut8, Pofut1; Pan troglodytes FUT8, POFUT1; Rattus norvegicus Pofut1, Fut8; Xenopus tropicalis fut8
Next: step 2, step 4

(2) Heterodimer association
Delta + Notch [cytosol] -> Complex (Notch/Delta) {active} [cytosol]
Catalyst: Fringe
Where:
  Delta: family of Homo sapiens DLL4, DLK1, DLL3; Bos taurus DLL4; Canis lupus familiaris DLL4; Danio rerio dld; Drosophila melanogaster Delta; Macaca mulatta DLL4, DLL3, DLK1; Mus musculus Dll1, Dll3, Dlk1, Dll4; Pan troglodytes DLL3, DLK1; Rattus norvegicus Dll1, Dll4, Dlk1, Dll3
  Complex (Notch/Delta) {active} = complex of Notch, Delta
  Fringe: family of Homo sapiens MFNG, LFNG; Danio rerio lfng; Drosophila melanogaster fng; Gallus gallus RFNG; Mus musculus Lfng, Mfng, Rfng; Rattus norvegicus Lfng, Mfng
Next: step 3

(3) Truncation
Complex (Notch/Delta) {active} [cytosol] -> NIct [cytosol] + Complex (Delta/Next)
Catalyst: TACE [cytosol]
Where:
  NIct: family of Homo sapiens NOTCH2, NOTCH4, NOTCH1, NOTCH3; Bos taurus NOTCH2, NOTCH3; Caenorhabditis elegans lin-12, glp-1; Canis lupus familiaris NOTCH2, NOTCH1; Macaca mulatta NOTCH2, NOTCH1, NOTCH3; Mus musculus Notch4, Notch3, Notch2; Pan troglodytes NOTCH1, NOTCH4, NOTCH3; Rattus norvegicus Notch3, Notch2, Notch1
  Complex (Delta/Next) = complex of Next, Delta
  Next: family of Homo sapiens JAG2, NOTCH1, JAG1, NOTCH2, NOTCH3; Bos taurus JAG1, NOTCH3, NOTCH2; Caenorhabditis elegans lin-12; Canis lupus familiaris NOTCH2, NOTCH1, JAG1; Danio rerio jag2b, jag1a, jag1b; Gallus gallus JAG1, JAG2; Macaca mulatta NOTCH1, NOTCH3, NOTCH2, JAG1; Monodelphis domestica F7C1Q4; Mus musculus Jag1, Jag2, Notch2, Notch3; Ornithorhynchus anatinus JAG1; Pan troglodytes JAG1, NOTCH1, NOTCH3; Rattus norvegicus Jag2, Notch3, Notch2, Jag1, Notch1
  TACE: family of Homo sapiens ADAM10, ADAM17; Bos taurus ADAM10, ADAM17; Canis lupus familiaris ADAM17; Gallus gallus ADAM10; Macaca mulatta ADAM10; Monodelphis domestica ADAM10; Mus musculus Adam17, Adam10; Pan troglodytes ADAM10; Rattus norvegicus Adam17
Next: step 6

(4) Heterodimer association
Notch [cytosol] + Serrate -> Complex (Serrate/Notch) {active} [cytosol]
Inhibited by: Fringe
Where:
  Serrate: family of Homo sapiens JAG2, JAG1; Bos taurus JAG1; Canis lupus familiaris JAG1; Danio rerio jag2b, jag1a, jag1b; Gallus gallus JAG1, JAG2; Macaca mulatta JAG1; Monodelphis domestica F7C1Q4; Mus musculus Jag1, Jag2; Ornithorhynchus anatinus JAG1; Pan troglodytes JAG1; Rattus norvegicus Jag1, Jag2
  Complex (Serrate/Notch) {active} = complex of Notch, Serrate
Next: step 5

(5) Truncation
Complex (Serrate/Notch) {active} [cytosol] -> NIct [cytosol] + Complex (Serrate/Next)
Catalyst: TACE [cytosol]
Where:
  Complex (Serrate/Next) = complex of Next, Serrate
Next: step 6

(6) Truncation
NIct -> NIcs + Ntm
Takes place in: cytosol
Catalyst: Complex (Pen2/Aph1/ Nicastrin/Presenilin)
Where:
  NIcs: family of Homo sapiens NOTCH2, NOTCH4, NOTCH1, NOTCH3; Bos taurus NOTCH2, NOTCH3; Caenorhabditis elegans lin-12, glp-1; Canis lupus familiaris NOTCH2, NOTCH1; Macaca mulatta NOTCH2, NOTCH1, NOTCH3; Mus musculus Notch4, Notch3, Notch2; Pan troglodytes NOTCH1, NOTCH4, NOTCH3; Rattus norvegicus Notch3, Notch2, Notch1
  Ntm: family of Homo sapiens NOTCH2, NOTCH4, NOTCH1, NOTCH3; Bos taurus NOTCH2, NOTCH3; Caenorhabditis elegans lin-12, glp-1; Canis lupus familiaris NOTCH2, NOTCH1; Macaca mulatta NOTCH2, NOTCH1, NOTCH3; Mus musculus Notch4, Notch3, Notch2; Pan troglodytes NOTCH1, NOTCH4, NOTCH3; Rattus norvegicus Notch3, Notch2, Notch1
  Complex (Pen2/Aph1/ Nicastrin/Presenilin) = complex of Presenilin, Nicastrin, Aph1, Pen2
  Presenilin: family of Homo sapiens PSEN1; Bos taurus PSEN1; Caenorhabditis elegans hop-1, sel-12; Canis lupus familiaris PSEN1; Danio rerio psen1; Drosophila melanogaster Psn; Gallus gallus PSEN1; Macaca mulatta PSEN1; Mus musculus Psen1; Pan troglodytes PSEN1; Rattus norvegicus Psen1
  Nicastrin: family of Homo sapiens NCSTN; Arabidopsis thaliana At3g52640/At3g52650; Caenorhabditis elegans aph-2; Drosophila melanogaster Nct; Macaca mulatta NCSTN; Mus musculus Ncstn; Pan troglodytes NCSTN; Rattus norvegicus Ncstn
Next: step 7

(7) Transport
NIcs [cytosol] -> NIcs [nucleus]
Inhibited by: Numb [cytosol]
Where:
  Numb: family of Homo sapiens NUMB; Bos taurus NUMB; Caenorhabditis elegans num-1; Canis lupus familiaris NUMB; Drosophila melanogaster numb; Macaca mulatta NUMB; Monodelphis domestica NUMB; Mus musculus Numb; Pan troglodytes NUMB; Rattus norvegicus Numb
Next: step 8, step 11, step 9

(8) Dissociation
Complex (Su(H)/CoR) -> Su(H) + CoR
Takes place in: nucleus
Catalyst: NIcs
Where:
  Complex (Su(H)/CoR) = complex of Su(H), CoR
  Su(H): family of Homo sapiens RBPJL, RBPJ; Bos taurus RBPJ; Caenorhabditis elegans lag-1; Ciona intestinalis Su(H); Drosophila melanogaster Su(H); Gallus gallus RBPJ; Macaca mulatta RBPJ; Monodelphis domestica A0A5F8H915; Mus musculus Rbpjl, Rbpj; Ornithorhynchus anatinus RBPJ; Pan troglodytes RBPJL, RBPJ; Rattus norvegicus Rbpjl, Rbpj
  CoR: family of Homo sapiens CIRSR, NCOR2; Anopheles gambiae 1275764; Caenorhabditis elegans cir-1; Canis lupus familiaris NCOR2; Drosophila melanogaster CG6843; Macaca mulatta NCOR2, CIR1; Mus musculus Cirsr, Ncor2; Pan troglodytes CIR1; Rattus norvegicus Ncor2, Cirsr
Next: step 9

(9) Heterodimer association
Su(H) + Mastermind + CoA + NIcs -> Complex (Mastermind/Su(H)/ CoA/NIcs) {active}
Takes place in: nucleus
Where:
  Mastermind: family of Homo sapiens MAML1; Macaca mulatta MAML1; Pan troglodytes MAML1
  CoA: family of Anopheles gambiae 1274578; Drosophila melanogaster Gcn5; Oryza sativa Japonica Group GCN5; Saccharomyces cerevisiae S288C GCN5; Schizosaccharomyces pombe 972h- gcn5; Yarrowia lipolytica CLIB122 GCN5
  Complex (Mastermind/Su(H)/ CoA/NIcs) {active} = complex of Su(H), Mastermind, NIcs, CoA
Next: step 10

(10) Transcription
Product: E(spl)-C genes (RNA)
Template: E(spl)-C genes
Takes place in: nucleus
Activators (+): Complex (Mastermind/Su(H)/ CoA/NIcs) {active}
Inhibited by: Complex (Su(H)/CoR)
Where:
  E(spl)-C genes: genes of PANTHER subfamilies PTHR10985:SF12, PTHR10985:SF136, PTHR10985:SF153, PTHR10985:SF157, PTHR10985:SF159, PTHR10985:SF160, PTHR10985:SF161, PTHR10985:SF77, PTHR10985:SF78, PTHR10985:SF79

(11) State transition
Ub + NIcs -> NIcs
Takes place in: nucleus
Catalyst: Sel 10
Where:
  Sel 10: family of Homo sapiens FBXW7; Caenorhabditis elegans sel-10; Canis lupus familiaris FBXW7; Drosophila melanogaster ago; Macaca mulatta FBXW7; Pan troglodytes FBXW7
Next: step 12

(12) State transition
NIcs -> (degraded)
Takes place in: nucleus

(13) State transition
Delta -> (degraded)
Catalyst: Neuralized
Where:
  Neuralized: family of Homo sapiens NEURL1, NEURL2, NEURL4; Mus musculus Neurl4, Neurl2, Neurl1a; Rattus norvegicus Neurl4, Neurl2, Neurl1

(14) State transition
Numb -> (degraded)
Takes place in: cytosol
Catalyst: LNXp80
Where:
  LNXp80: family of Homo sapiens LNX1, LNX2; Macaca mulatta LNX1; Mus musculus Lnx1, Lnx2; Pan troglodytes LNX1, LNX2; Rattus norvegicus Lnx1

Members (29): ADAM10, ADAM17, CIRSR, DLK1, DLL3, DLL4, FBXW7, FUT8, JAG1, JAG2, LFNG, LNX1, LNX2, MAML1, MFNG, NCOR2, NCSTN, NEURL1, NEURL2, NEURL4, NOTCH1, NOTCH2, NOTCH3, NOTCH4, NUMB, POFUT1, PSEN1, RBPJ, RBPJL